Pathway: L-lysine biosynthesis via DAP pathway
Organism: Aliarcobacter butzleri (strain RM4018) (Arcobacter butzleri)

Class: Amino-acid biosynthesis

Sub-pathway: (S)-tetrahydrodipicolinate from L-aspartate
Step 3 of 4: 4-hydroxy-tetrahydrodipicolinate synthase, gene dapA (Abu_0874), UniProt A8ET60, EC 4.3.3.7
  L-aspartate 4-semialdehyde + pyruvate = (2S,4S)-4-hydroxy-2,3,4,5-tetrahydrodipicolinate + H2O + H(+) [RHEA:34171]
  Location: Cytoplasm
  Function: Catalyzes the condensation of (S)-aspartate-beta-semialdehyde [(S)-ASA] and pyruvate to 4-hydroxy-tetrahydrodipicolinate (HTPA).
  Evidence for the pathway: by sequence model
Step 4 of 4: 4-hydroxy-tetrahydrodipicolinate reductase, gene dapB (Abu_2089), UniProt A8EWI3, EC 1.17.1.8
  (S)-2,3,4,5-tetrahydrodipicolinate + NAD(+) + H2O = (2S,4S)-4-hydroxy-2,3,4,5-tetrahydrodipicolinate + NADH + H(+) [RHEA:35323]
  (S)-2,3,4,5-tetrahydrodipicolinate + NADP(+) + H2O = (2S,4S)-4-hydroxy-2,3,4,5-tetrahydrodipicolinate + NADPH + H(+) [RHEA:35331]
  Location: Cytoplasm
  Evidence for the pathway: by sequence model

Sub-pathway: LL-2,6-diaminopimelate from (S)-tetrahydrodipicolinate (succinylase route)
Step 3 of 3: Succinyl-diaminopimelate desuccinylase, gene dapE (Abu_1150), UniProt A8ETY6, EC 3.5.1.18
  N-succinyl-(2S,6S)-2,6-diaminopimelate + H2O = (2S,6S)-2,6-diaminopimelate + succinate [RHEA:22608]
  Cofactors: Zn(2+), Co(2+)
  Evidence for the pathway: by sequence model
